TRAF4: innate immunity interactions
Curated in InnateDB. Organism: Homo sapiens.

BMI1 interacts with TRAF4 (physical association). coimmunoprecipitation, epithelial cell, prostate gland, PMID 24457600; affinity chromatography technology, PMID 24457600
CALCOCO2 physically interacts with TRAF4 (physical interaction). two hybrid, PMID 16969126
GPRASP1 physically interacts with TRAF4 (physical interaction). two hybrid, PMID 16969126
MYH9 physically interacts with TRAF4 (physical interaction). anti tag coimmunoprecipitation, epithelial cell, large cell lung cancer cell line, PMID 16969126
PDE4DIP physically interacts with TRAF4 (physical interaction). two hybrid, PMID 16969126
PRMT5 physically interacts with TRAF4 (physical interaction). anti tag coimmunoprecipitation, epithelial cell, large cell lung cancer cell line, PMID 16969126
RIPK4 physically interacts with TRAF4 (physical interaction; RIPK4 as enzyme). anti tag coimmunoprecipitation, kidney cell line, PMID 12446564
SUZ12 interacts with TRAF4 (physical association). anti bait coimmunoprecipitation, epithelial cell, prostate gland, PMID 24457600; affinity chromatography technology, PMID 24457600
Sardh physically interacts with TRAF4 (physical interaction). two hybrid, PMID 16969126
TICAM1 physically interacts with TRAF4 (physical interaction). anti tag coimmunoprecipitation, kidney cell line, PMID 16052631
TRAF4 interacts with BYSL (physical association). two hybrid, PMID 21516116; two hybrid, PMID 25416956
TRAF4 interacts with NCF1 (physical association). anti tag coimmunoprecipitation, kidney cell line, PMID 16052631; two hybrid, PMID 16052631; two hybrid, PMID 12023963
TRAF4 interacts with RPS6KB1 (physical association). two hybrid, PMID 12801526; anti tag coimmunoprecipitation, kidney cell line, PMID 12801526; affinity chromatography technology, PMID 12801526
TRAF4 physically interacts with Aacs (physical interaction). two hybrid, PMID 16969126
TRAF4 physically interacts with Ctnnb1 (physical interaction). two hybrid, PMID 16969126
TRAF4 physically interacts with IRAK1 (physical interaction). anti tag coimmunoprecipitation, kidney cell line, PMID 16052631
TRAF4 physically interacts with KIF11 (physical interaction). anti tag coimmunoprecipitation, epithelial cell, large cell lung cancer cell line, PMID 16969126
TRAF4 physically interacts with NPAS2 (physical interaction). two hybrid, PMID 16969126
TRAF4 physically interacts with Ndufa13 (physical interaction). two hybrid, PMID 16969126
TRAF4 physically interacts with PSMC3 (physical interaction). two hybrid, PMID 16969126
TRAF4 physically interacts with TNFRSF4 (physical interaction). anti tag coimmunoprecipitation, kidney cell line, PMID 15941918
TRAF4 physically interacts with TNFRSF9 (physical interaction). anti tag coimmunoprecipitation, kidney cell line, PMID 15941918
TRAF6 physically interacts with TRAF4 (physical interaction). anti tag coimmunoprecipitation, kidney cell line, PMID 16052631; fluorescent resonance energy transfer, kidney cell line, PMID 16052631